Curated chemical-gene interactions, Comparative Toxicogenomics Database
Organism: Mus musculus

Interactions in context:
- the compound analog inhibits the reaction [lipopolysaccharide, E coli O55-B5 results in increased expression of IL1B protein] (PMID 26731479)
- the compound analog inhibits the reaction [lipopolysaccharide, E coli O55-B5 results in increased expression of IL6 protein] (PMID 26731479)
- the compound analog inhibits the reaction [lipopolysaccharide, E coli O55-B5 results in increased expression of TNF protein] (PMID 26731479)

Effects on cell and tissue processes:
- the compound analog inhibits the reaction [lipopolysaccharide, E coli O55-B5 results in increased leukocyte migration involved in inflammatory response], in Lung (PMID 26731479)
- the compound analog inhibits the reaction [lipopolysaccharide, E coli O55-B5 results in increased leukocyte migration involved in inflammatory response], in Liver (PMID 26731479)
- the compound analog inhibits the reaction [lipopolysaccharide, E coli O55-B5 results in increased leukocyte migration involved in inflammatory response], in Kidney (PMID 26731479)

Compound: tetralin (MeSH C095210)
